trimethylarsine oxide
Mus musculus, Comparative Toxicogenomics Database, MeSH C052920

Trimethylarsine oxide results in increased expression of mRNA:
- Cyp1a1, Cyp1b1, Gsta, Nqo1 (PMID 26042454)
- Cyp1a2, Gsta1, Hmox1 (PMID 26144063)

Trimethylarsine oxide results in increased expression of protein:
- Cyp1a1, Cyp1a2, Hmox1, Nqo1 (PMID 26144063)

Trimethylarsine oxide results in decreased secretion of protein:
- Tnf (PMID 9548797)

Interactions in context:
- trimethylarsine oxide affects the localization of and results in increased activity of AHR protein (PMID 26144063)
- trimethylarsine oxide promotes the reaction [Tetrachlorodibenzodioxin results in increased expression of and results in increased activity of CYP1A1 protein] (PMID 26042454)
- trimethylarsine oxide promotes the reaction [Tetrachlorodibenzodioxin results in increased expression of CYP1A1 mRNA] (PMID 26042454, 26144063)
- trimethylarsine oxide promotes the reaction [Tetrachlorodibenzodioxin results in increased expression of CYP1A1 protein] (PMID 26144063)
- trimethylarsine oxide results in increased expression of and results in increased activity of CYP1A1 protein (PMID 26042454)
- trimethylarsine oxide promotes the reaction [Tetrachlorodibenzodioxin results in increased expression of and results in increased activity of CYP1B1 protein] (PMID 26042454)
- trimethylarsine oxide promotes the reaction [Tetrachlorodibenzodioxin results in increased expression of CYP1B1 mRNA] (PMID 26042454, 26144063)
- trimethylarsine oxide promotes the reaction [Tetrachlorodibenzodioxin results in increased expression of CYP1B1 protein] (PMID 26144063)
- trimethylarsine oxide results in increased expression of and results in increased activity of CYP1B1 protein (PMID 26042454)
- trimethylarsine oxide promotes the reaction [Tetrachlorodibenzodioxin results in increased expression of and results in increased activity of GSTA protein] (PMID 26042454)
- trimethylarsine oxide results in increased expression of and results in increased activity of GSTA protein (PMID 26042454)
- trimethylarsine oxide promotes the reaction [Tetrachlorodibenzodioxin results in increased expression of NQO1 mRNA] (PMID 26144063)
- trimethylarsine oxide results in increased expression of and results in increased activity of NQO1 protein (PMID 26042454)

Effects on cell and tissue processes:
- trimethylarsine oxide results in increased glutathione derivative biosynthetic process, in Liver (PMID 26144063)
